SynGO synapse annotation of tom-1
GO-CAM causal activity model. Organism: Caenorhabditis elegans.
Rationale: tomosyn is a negative regulator of synaptic vesicle priming. in null worms the synaptic response to hypertonic sucrose (which is a measure for the primed vesicle pool) is increased and broader and the reduced response of the known priming factor Munc13 is (partially) compensated. Experimental description: Materials & Methods
Gene products: tom-1

Annotated activities:
1. activity of tom-1 [PMID 16880125]
   part of: regulation of synaptic vesicle priming (occurs in neuromuscular junction) [PMID 16880125]